# CP
Organism: Homo sapiens

Complexes listed under this subunit:
CP-LF complex: CP, LTF [CORUM; PMID 17511605]
CP–LF–MPO complex: CP, LTF, MPO [CORUM; PMID 17511605]
CP-MPO complex: CP, MPO x2 [CORUM, PDB; PMID 17511605; PDB:4ejx]